Organism: Homo sapiens

Regulation collected from pathway and interaction resources:
- CDK8 (Cyclin-dependent kinase 8) acts on [this gene product] [HINT, HPRD, PhosphoPoint, SPIKE; PMID 15175163, 20098423, 21729782, 23746844, 17145710]
- ATR (Serine/threonine-protein kinase ATR) acts on [this gene product] [SPIKE; PMID 17478428]
- AR (Androgen receptor) regulates transcription of [this gene product] [HTRIdb; PMID 20610535]
- HIF1A (Hypoxia-inducible factor 1-alpha) regulates transcription of [this gene product] [HTRIdb; PMID 19828020]
- Binding partners, no direction known: AFF4 [HINT, SPIKE; PMID 15175163, 21729782, 17145710]; CDK19 [HINT, SPIKE; PMID 15175163, 21729782, 23746844, 17145710]; ELL2 [HINT, SPIKE; PMID 15175163, 21729782, 17145710]; KPNA4 [HINT, SPIKE; PMID 15175163, 35271311, 17145710]; MED1 [HINT, SPIKE; PMID 15175163, 20098423, 21729782, 33961781, 17145710]; MED10 [HINT, SPIKE; PMID 14576168, 15175163, 17404243, 21729782, 24882805, 33958484, 33961781, 35271311, 36201575, 17145710]; MED11 [HINT, SPIKE; PMID 15175163, 21729782, 35271311, 17145710]; MED12 [HINT, HPRD, SPIKE; PMID 15175163, 21729782, 17145710]; MED13 [HINT, SPIKE; PMID 15175163, 21729782, 17145710]; MED13L [HINT, SPIKE; PMID 15175163, 21729782, 17145710]; MED14 [HINT, SPIKE; PMID 15175163, 21729782, 33958484, 35271311, 36201575, 17145710]; MED15 [HINT, SPIKE; PMID 15175163, 21729782, 17145710]; MED16 [HINT, SPIKE; PMID 15175163, 21729782, 17145710]; MED17 [HINT, SPIKE; PMID 15175163, 21729782, 33958484, 33961781, 36201575, 17145710]; MED18 [HINT, SPIKE; PMID 15175163, 21729782, 33961781, 17145710]; MED19 [HINT, SPIKE; PMID 14576168, 15175163, 21729782, 33961781, 17145710]; MED20 [HINT, SPIKE; PMID 15175163, 21729782, 33961781, 17145710]; MED21 [HINT, SPIKE; PMID 15175163, 21729782, 24882805, 33958484, 33961781, 35271311, 36201575, 17145710]; MED22 [HINT, SPIKE; PMID 15175163, 33961781, 17145710]; MED23 [HINT, SPIKE; PMID 15175163, 21729782, 33961781, 17145710]; MED24 [HINT, SPIKE; PMID 15175163, 33961781, 17145710]; MED25 [HINT, SPIKE; PMID 15175163, 21729782, 17145710]; MED27 [HINT, SPIKE; PMID 15175163, 21729782, 35271311, 17145710]; MED29 [HINT, SPIKE; PMID 15175163, 21729782, 33961781, 35271311, 17145710]; MED31 [HINT, SPIKE; PMID 15175163, 21729782, 33958484, 35271311, 36201575, 17145710]; MED4 [HINT, IntAct, SPIKE; PMID 15175163, 21729782, 24882805, 25281560, 33961781, 35271311, 17145710]; MED6 [HINT, SPIKE; PMID 15175163, 21729782, 17145710]; MED7 [HINT, IntAct, SPIKE; PMID 15175163, 21729782, 24882805, 33958484, 33961781, 36201575, 17145710]; MED8 [HINT, HPRD, SPIKE; PMID 15175163, 21729782, 17145710]; MED9 [HINT, HPRD, SPIKE; PMID 14638676, 15175163, 21729782, 35271311, 17145710]
- Binding partners, no direction known: POLR2A [HINT, SPIKE; PMID 15175163, 21729782, 17145710]; POLR2B [HINT, SPIKE; PMID 15175163, 21729782, 17145710]; POLR2C [HINT, SPIKE; PMID 15175163, 21729782, 17145710]; POLR2D [HINT, SPIKE; PMID 15175163, 21729782, 17145710]; POLR2E [HINT, SPIKE; PMID 15175163, 21729782, 17145710]; POLR2F [HINT, SPIKE; PMID 15175163, 21729782, 17145710]; POLR2G [HINT, SPIKE; PMID 15175163, 21729782, 26496610, 33961781, 17145710]; POLR2H [HINT, SPIKE; PMID 15175163, 21729782, 17145710]; POLR2I [HINT, SPIKE; PMID 15175163, 21729782, 17145710]; POLR2J [HINT, SPIKE; PMID 15175163, 21729782, 33961781, 17145710]; POLR2L [HINT, SPIKE; PMID 15175163, 21729782, 17145710]

Intercellular roles and location: intracellular

Target: MED26
Identifier: O95402
Protein name: Mediator of RNA polymerase II transcription subunit 26